Regulon: ArgR regulon
Organism: Shewanella sediminis HAW-EB3
Source: RegPrecise 3
Regulator type: Transcription factor
Regulation mode: repressor (activator)
Size: 31 genes in 17 operons
Method: comparative genomics reconstruction; positions are relative to the first gene's start codon
Biological process: Arginine degradation; Arginine biosynthesis
Effector: Arginine
Regulator family: ArgR
Regulator locus tag: Ssed_0951
Regulog: ArgR - Shewanellaceae

Regulated operons:
Operon artI-artQ-artM
  Sites: AGTGAATTTATAATCATT at -98 (score 5.2); CACGCATAATTATTGACT at -77 (score 3.7)
  artI (Ssed_3760): Arginine ABC transporter, substrate-binding protein
  artQ (Ssed_3761): Arginine ABC transporter, permease protein
  artM (Ssed_3762): Arginine ABC transporter, ATP-binding protein
Operon argC
  Sites: GTAAAATATATATTCAAA at -256 (score 4); ATTGCATAATTAGTTTGT at -235 (score 3.5)
  argC (Ssed_4276): N-acetyl-gamma-glutamyl-phosphate reductase (EC 1.2.1.38)
Operon argA
  Sites: ACTCAATAAAAATTCACA at -199 (score 4.9); TTTGCATTAAAATGCAAT at -88 (score 5.3)
  argA (Ssed_0388): N-acetylglutamate synthase (EC 2.3.1.1)
Operon potF-potG-potH-potI
  Site: TGTGACTGACGATTCAAT at -257 (score 3.9)
  potF (Ssed_1061): Putrescine ABC transporter, substrate-binding protein (TC 3.A.1.11.2)
  potG (Ssed_1062): Putrescine ABC transporter, ATP-binding protein (TC 3.A.1.11.2)
  potH (Ssed_1063): Putrescine ABC transporter, permease protein 1 (TC 3.A.1.11.2)
  potI (Ssed_1064): Putrescine ABC transporter, permease protein 2 (TC 3.A.1.11.2)
Operon Ssed_2842
  Sites: ATTTCATTATTAGTCATC at -354 (score 4); TGTGCATTTCGATGCAAA at -322 (score 4.3)
  Ssed_2842: Succinylarginine dihydrolase (EC 3.5.3.23)
Operon Swoo_0949
  Sites: AGTGCATTACTGAGCAAA at -146 (score 3.7); AATGAATTTATATTAGCT at -92 (score 4.3)
  Swoo_0949 (Ssed_0847): Peptidase U32
Operon SO3392
  Sites: TTTGAATGTTTGTTCAAA at -83 (score 4.5); CTTGAATGATCGTTCAAA at -59 (score 3.9); CTTGAATGAACATTCAAG at -32 (score 4.4)
  SO3392 (Ssed_3644): NADH-dependent flavin oxidoreductase, Oye family
Operon astC-astA-astD-SO0620
  Site: TATGACTAATTATGCTTA at -246 (score 3.9)
  astC (Ssed_0809): Acetylornithine aminotransferase (EC 2.6.1.11) / N-succinyl-L,L-diaminopimelate aminotransferase (EC 2.6.1.17) / Succinylornithine transaminase (EC 2.6.1.81)
  astA (Ssed_0810): Arginine N-succinyltransferase (EC 2.3.1.109)
  astD (Ssed_0811): Succinylglutamic semialdehyde dehydrogenase (EC 1.2.1.71)
  SO0620 (Ssed_0812): Conserved hypothetical protein
Operon recN
  Site: ACTGTATATAAAATCAGT at -61 (score 4.6)
  recN (Ssed_1281): DNA repair protein RecN
Operon Ssed_1126-Ssed_1125
  Sites: CGTGCAAAAAAAATCACT at -301 (score 4.1); ACTCAAATTTTATGCAAT at -127 (score 4.3); GGTGAATATCTATACTAA at -62 (score 3.8)
  Ssed_1126: Glutamate synthase [NADPH] large chain (EC 1.4.1.13)
  Ssed_1125: Glutamate synthase [NADPH] small chain (EC 1.4.1.13)
Operon aprE
  Site: ACGCAATATTTATTCAGT at -187 (score 4.2)
  aprE (Ssed_1611): Alkaline serine protease
Operon argB-argF-argG-argH
  Site: AATGCATAAGGATTCACT at -51 (score 4.4)
  argB (Ssed_4275): Acetylglutamate kinase (EC 2.7.2.8)
  argF (Ssed_4274): Ornithine carbamoyltransferase (EC 2.1.3.3)
  argG (Ssed_4273): Argininosuccinate synthase (EC 6.3.4.5)
  argH (Ssed_4272): Argininosuccinate lyase (EC 4.3.2.1)
Operon argE
  Sites: ACAAACTAATTATGCAAT at -48 (score 3.5); TTTGAATATATATTTTAC at -27 (score 4)
  argE (Ssed_4277): Acetylornithine deacetylase (EC 3.5.1.16)
Operon omp(Arg)
  Site: TTTGCATGGTTAGTGAAA at -287 (score 3.6)
  omp(Arg) (Ssed_2036): TonB-dependent receptor
Operon argR
  Site: GTTGCATTTTTATTCATA at -95 (score 5.2)
  argR (Ssed_0951): Arginine metabolism transcriptional regulator ArgR
Operon oadG-oadA-oadB
  Site: ACTGCATAACTTTTCATT at -322 (score 4.4)
  oadG (Ssed_1320): Oxaloacetate decarboxylase gamma chain (EC 4.1.1.3)
  oadA (Ssed_1321): Oxaloacetate decarboxylase, alpha chain (EC 4.1.1.3)
  oadB (Ssed_1322): Oxaloacetate decarboxylase, beta chain (EC 4.1.1.3)
Operon argW
  Site: TTTGAATGGATATTCATA at -58 (score 4.8)
  argW (Ssed_3353): Predicted arginine uptake transporter, COG3314 family
